nsfb (ZFIN:ZDB-GENE-050808-1)
GO-CAM causal activity model. Organism: Danio rerio.

Annotated activities:
- nsfb acts causally upstream of or within pigment granule maturation [PMID 26618645]
- nsfb acts causally upstream of or within retinal pigment epithelium development [PMID 26618645]